# exodeoxyribonuclease I
KEGG ortholog K01141
Symbol: sbcB, exoI
EC: 3.1.11.1

[Pathways]
  Mismatch repair (map03430)

[Functional classification]
  KEGG Orthology (KO) > Brite Hierarchies > Protein families: genetic information processing > DNA repair and recombination proteins
  Enzymes > 3. Hydrolases > 3.1  Acting on ester bonds > 3.1.11  Exodeoxyribonucleases producing 5'-phosphomonoesters > 3.1.11.1  exodeoxyribonuclease I
  DNA repair and recombination proteins > Prokaryotic type > SSBR (single strand breaks repair) > MMR (mismatch excision repair) > DNA exonucleases
  DNA repair and recombination proteins > Prokaryotic type > DSBR (double strand breaks repair) > HR (homologous recombination) > RecBC pathway proteins
  DNA repair and recombination proteins > Prokaryotic type > DSBR (double strand breaks repair) > NHEJ (non-homologous end-joining) > SHDIR (short-homology-dependent illegitimate recombination) > Supressor

[Genes in model organisms]
  Escherichia coli K-12 MG1655: sbcB
  Pseudomonas aeruginosa PAO1: sbcB

[Cross-references]
  COG: COG2925
  GO: 0008852

[References]
  Sandigursky M and Franklin WA. DNA deoxyribophosphodiesterase of Escherichia coli is associated with exonuclease I. Nucleic Acids Res 20:4699-703 (1992) PMID:1329027
